Curated chemical-gene interactions, Comparative Toxicogenomics Database
Organism: Cavia porcellus

Interactions in context:
- the compound inhibits the reaction [Zymosan results in increased secretion of GUSB protein] (PMID 712644)

Compound: benoxaprofen (MeSH C011677)
